Glycerol degradation via glycerol kinase pathway in Pseudomonas syringae pv. syringae (strain B728a)

Class: Polyol metabolism

Sub-pathway: sn-glycerol 3-phosphate from glycerol
Step 1 of 1: Glycerol kinase, gene glpK (Psyr_3905), UniProt Q4ZPI7, EC 2.7.1.30
  glycerol + ATP = sn-glycerol 3-phosphate + ADP + H(+) [RHEA:21644]
  Regulation: Inhibited by fructose 1,6-bisphosphate (FBP).
  Function: Key enzyme in the regulation of glycerol uptake and metabolism. Catalyzes the phosphorylation of glycerol to yield sn-glycerol 3-phosphate.
  Evidence for the pathway: by sequence model
